# DR1 (down-regulator of transcription 1)

Organism: Homo sapiens
Source: CollecTRI2
Regulator class: DNA-binding transcription factor
Content: signed links from curated resources and from text mining of abstracts (ExTRI2); counts in brackets are statements of an increase or a decrease

Activated targets (30):
- CRABP2 (cellular retinoic acid binding protein 2): ExTRI2 (3 up, 0 down); PMID 1327537, 8071361, 9000050
- CTH (cystathionine gamma-lyase): ExTRI2 (6 up, 0 down); PMID 34859931, 35656112, 35226992
- CYP7A1 (cytochrome P450 family 7 subfamily A member 1): ExTRI2 (2 up, 0 down); PMID 10744771
- DBI (diazepam binding inhibitor, acyl-CoA binding protein): ExTRI2; PMID 8964505
- EGR1 (early growth response 1): ExTRI2; PMID 21725089
- FABP1 (fatty acid binding protein 1): ExTRI2 (2 up, 0 down); PMID 23318274, 16950764
- FOXD3 (forkhead box D3): ExTRI2 (2 up, 0 down); PMID 23284303
- G6PC1 (glucose-6-phosphatase catalytic subunit 1): ExTRI2; PMID 15702243
- GATA3 (GATA binding protein 3): ExTRI2; PMID 29673901
- HAGH (hydroxyacylglutathione hydrolase): ExTRI2; PMID 3471665
- HNF1B (HNF1 homeobox B): ExTRI2; PMID 8622679
- HNF4A (hepatocyte nuclear factor 4 alpha): ExTRI2; PMID 11027556, 10627496
- HTT (huntingtin): ExTRI2; PMID 8530345
- IL2RA (interleukin 2 receptor subunit alpha): ExTRI2 (2 up, 0 down); PMID 12165515
- KRT10 (keratin 10): ExTRI2; PMID 9000050
- MIR122 (microRNA 122): ExTRI2 (2 up, 0 down); PMID 26171734, 21241755
- MMP11 (matrix metallopeptidase 11): ExTRI2 (2 up, 0 down); PMID 10993903, 9111003
- NAMPT (nicotinamide phosphoribosyltransferase): ExTRI2; PMID 20608974
- NR1I2 (nuclear receptor subfamily 1 group I member 2): TRRUST; PMID 18305375
- ORM1 (orosomucoid 1): ExTRI2; PMID 15157739
- PDK4 (pyruvate dehydrogenase kinase 4): ExTRI2; PMID 27981737
- PTGS2 (prostaglandin-endoperoxide synthase 2): TRRUST; PMID 11840453
- RBP1 (retinol binding protein 1): ExTRI2; PMID 9000050
- RBP2 (retinol binding protein 2): ExTRI2; PMID 11242473, 8530418, 9000050
- SDC1 (syndecan 1): ExTRI2 (2 up, 0 down); PMID 18450755, 18413760
- SLC2A1 (solute carrier family 2 member 1): ExTRI2; PMID 35293655
- TLR7 (toll like receptor 7): ExTRI2 (2 up, 0 down); PMID 38194758
- TLR8 (toll like receptor 8): ExTRI2 (2 up, 0 down); PMID 38194758
- TLR9 (toll like receptor 9): ExTRI2 (2 up, 0 down); PMID 38194758
- UCP3 (uncoupling protein 3): ExTRI2; PMID 12843208

Repressed targets (16):
- MTTP (microsomal triglyceride transfer protein): ExTRI2 (1 up, 1 down); PMID 12777384, 20007910, 30728326, 16950764
- MTOR (mechanistic target of rapamycin kinase): ExTRI2; PMID 36197015
- IFNA1 (interferon alpha 1): ExTRI2; PMID 25589657
- BCL2 (BCL2 apoptosis regulator): ExTRI2; PMID 28699280
- EGFR (epidermal growth factor receptor): ExTRI2; PMID 34859931
- SRC (SRC proto-oncogene, non-receptor tyrosine kinase): ExTRI2 (0 up, 2 down); PMID 10954552
- IGF1 (insulin like growth factor 1): ExTRI2; PMID 34859931
- IFNB1 (interferon beta 1): ExTRI2; PMID 25589657
- HBEGF (heparin binding EGF like growth factor): ExTRI2; PMID 34859931
- TBP (TATA-box binding protein): ExTRI2, TRRUST (0 up, 7 down); PMID 16858867, 8670811, 8648740, 21976730, 8022773, 35597524, 9023340
- HBG1 (hemoglobin subunit gamma 1): ExTRI2; PMID 12093744
- NOS2 (nitric oxide synthase 2): ExTRI2 (1 up, 1 down); PMID 16351573, 29931891
- HSPA4 (heat shock protein family A (Hsp70) member 4): ExTRI2 (0 up, 4 down); PMID 8022773, 8648740
- ABCC2 (ATP binding cassette subfamily C member 2): ExTRI2; PMID 28024697
- IGF1R (insulin like growth factor 1 receptor): ExTRI2; PMID 34859931
- GTF2B (general transcription factor IIB): ExTRI2; PMID 18048413

Targets with no sign in the literature, given a positive sign by the database's default rules (19):
- A2M (alpha-2-macroglobulin): ExTRI2; PMID 9731707
- AFP (alpha fetoprotein): ExTRI2; PMID 11549270
- CXADR (CXADR cell adhesion molecule): ExTRI2; PMID 17464991
- CYP21A2 (cytochrome P450 family 21 subfamily A member 2): ExTRI2; PMID 3260007, 2788081
- CYP2C8 (cytochrome P450 family 2 subfamily C member 8): ExTRI2; PMID 26582990
- CYP2D6 (cytochrome P450 family 2 subfamily D member 6 (gene/pseudogene)): ExTRI2; PMID 8810289
- FABP4 (fatty acid binding protein 4): ExTRI2; PMID 7926726
- FADS2 (fatty acid desaturase 2): ExTRI2; PMID 12562861
- HBB (hemoglobin subunit beta): ExTRI2; PMID 12093744
- HLA-DQB1 (major histocompatibility complex, class II, DQ beta 1): ExTRI2; PMID 3858829
- HNF1A (HNF1 homeobox A): ExTRI2; PMID 11027556
- NPC1L1 (NPC1 like intracellular cholesterol transporter 1): ExTRI2; PMID 30728326
- NR2C2 (nuclear receptor subfamily 2 group C member 2): TRRUST; PMID 21126370
- PCK2 (phosphoenolpyruvate carboxykinase 2, mitochondrial): ExTRI2; PMID 7654186
- PLA2G12B (phospholipase A2 group XIIB): ExTRI2; PMID 36944284
- PLIN2 (perilipin 2): ExTRI2; PMID 16489205
- RHBG (Rh family B glycoprotein): ExTRI2; PMID 30872403
- RYR1 (ryanodine receptor 1): ExTRI2; PMID 25132084
- TSHR (thyroid stimulating hormone receptor): ExTRI2; PMID 16595602
